EC 2.3.1.237: neocarzinostatin naphthoate synthase

Reaction catalysed:
- 5 malonyl-CoA + acetyl-CoA + 2 NADPH + 6 H(+) = 2-hydroxy-5-methyl-1-naphthoate + 5 CO2 + 2 NADP(+) + 6 CoA + 3 H2O
Other names: naphthoic acid synthase
Comments:
- A multi-domain polyketide synthase involved in the synthesis of neocarzinostatin in the bacterium Streptomyces carzinostaticus.
Class: Transferases (EC 2.-.-.-) > Acyltransferases (EC 2.3.-.-) > Transferring groups other than amino-acyl groups (EC 2.3.1.-)
Rhea reactions: 5 malonyl-CoA + acetyl-CoA + 2 NADPH + 6 H(+) = 2-hydroxy-5-methyl-1-naphthoate + 5 CO2 + 2 NADP(+) + 6 CoA + 3 H2O (RHEA:42840)
Pathways recorded on its proteins:
- Antibiotic biosynthesis (1)

Swiss-Prot proteins (1 in 1 organisms):
- Streptomyces carzinostaticus: ncsB (Q84HC6)
